MNXR163734: UDP-alpha-D-xylose:3-O-[Rib-ol-P-Rib-ol-P-3-beta-D-GalNAc-(1->3)-beta-D-GlcNAc-(1->4)-O-6-P-alpha-D-Man]-Ser/Thr-[protein] xylosyltransferase

Reaction: UDP + G13095 = G13094 + UDP-D-xylose
Not balanced or not checked.
EC numbers: 2.4.2.61 (alpha-dystroglycan beta1,4-xylosyltransferase)

The same reaction in each source database:
- KEGG R12244 (UDP-alpha-D-xylose:3-O-[Rib-ol-P-Rib-ol-P-3-beta-D-GalNAc-(1->3)-beta-D-GlcNAc-(1->4)-O-6-P-alpha-D-Man]-Ser/Thr-[protein] xylosyltransferase): UDP-D-xylose + G13094 <=> UDP + G13095
